Pathway: UMP biosynthesis via salvage pathway
Organism: Roseiflexus sp. (strain RS-1)

Class: Pyrimidine metabolism

Sub-pathway: UMP from uracil
Step 1 of 1: Uracil phosphoribosyltransferase, gene upp (RoseRS_0581), UniProt A5UQV0, EC 2.4.2.9
  UMP + diphosphate = 5-phospho-alpha-D-ribose 1-diphosphate + uracil [RHEA:13017]
  Cofactors: Mg(2+)
  Regulation: Allosterically activated by GTP.
  Evidence for the pathway: by sequence model
